Organism: Homo sapiens
Source: PhosphoSitePlus regulatory sites

Modified sites with a known effect (2):
- Y985 phosphorylation: DLIGKNVyPGDWMAM | function: molecular association, regulation; intracellular localization; enzymatic activity, induced | process: transcription, induced; signaling pathway regulation | protein binding: RAC1 (induced) | note: induces RAC1 GTPase recruitment and activation further inducing CLR signaling | PMID 35079145
- Y1405 phosphorylation: VKNAPGQyIQCFTVQ | domain DHR-2_Lobe_B | function: molecular association, regulation; intracellular localization; enzymatic activity, induced | process: transcription, induced; signaling pathway regulation | protein binding: RAC1 (induced) | note: induces RAC1 GTPase recruitment and activation further inducing CLR signaling | PMID 35079145

Protein: DOCK2 (dedicator of cytokinesis 2)
Protein type: Adaptor/scaffold; GAP; GAP, Rac/Rho; Motility/polarity/chemotaxis
UniProt: Q92608
